RHEA:72607: (E)-sinapoyl-AMP + CoA = (E)-sinapoyl-CoA + AMP + H(+)

Left side:
- (E)-sinapoyl-AMP [trans-sinapoyl-AMP(1−)]: CHEBI:192469; formula C21H23N5O11P, charge -1; SMILES COc1cc(/C=C/C(=O)OP(=O)([O-])OC[C@H]2O[C@@H](n3cnc4c(N)ncnc43)[C@H](O)[C@@H]2O)cc(OC)c1O
- CoA [coenzyme A(4−)]: CHEBI:57287; formula C21H32N7O16P3S, charge -4; SMILES CC(C)(COP(=O)([O-])OP(=O)([O-])OC[C@H]1O[C@@H](n2cnc3c(N)ncnc32)[C@H](O)[C@@H]1OP(=O)([O-])[O-])[C@@H](O)C(=O)NCCC(=O)NCCS
Right side:
- (E)-sinapoyl-CoA [sinapoyl-CoA(4−)]: CHEBI:57393; formula C32H42N7O20P3S, charge -4; SMILES COc1cc(/C=C/C(=O)SCCNC(=O)CCNC(=O)[C@H](O)C(C)(C)COP(=O)([O-])OP(=O)([O-])OC[C@H]2O[C@@H](n3cnc4c(N)ncnc43)[C@H](O)[C@@H]2OP(=O)([O-])[O-])cc(OC)c1O
- AMP [adenosine 5'-monophosphate(2−)]: CHEBI:456215; formula C10H12N5O7P, charge -2; SMILES Nc1ncnc2c1ncn2[C@@H]1O[C@H](COP(=O)([O-])[O-])[C@@H](O)[C@H]1O
- H(+) [hydron]: CHEBI:15378; formula H, charge 1; SMILES [H+]
Reaction SMILES (left to right): COC1=CC(/C=C/C(=O)OP(=O)([O-])OC[C@H]2O[C@@H](N3C=NC4=C3N=CN=C4N)[C@H](O)[C@@H]2O)=CC(OC)=C1O.CC(C)(COP(=O)([O-])OP(=O)([O-])OC[C@H]1O[C@@H](N2C=NC3=C2N=CN=C3N)[C@H](O)[C@@H]1OP(=O)([O-])[O-])[C@@H](O)C(=O)NCCC(=O)NCCS>>COC1=CC(/C=C/C(=O)SCCNC(=O)CCNC(=O)[C@H](O)C(C)(C)COP(=O)([O-])OP(=O)([O-])OC[C@H]2O[C@@H](N3C=NC4=C3N=CN=C4N)[C@H](O)[C@@H]2OP(=O)([O-])[O-])=CC(OC)=C1O.NC1=NC=NC2=C1N=CN2[C@@H]1O[C@H](COP(=O)([O-])[O-])[C@@H](O)[C@H]1O.[H+]
Status: approved, chemically balanced.
Comment: RHEA:72607 part of RHEA:72587
Specific form of: an acyl-AMP + CoA = an acyl-CoA + AMP + H(+) (RHEA:56904)

Enzymes curated in Swiss-Prot (2 proteins, 2 organisms):
- Arabidopsis thaliana (Mouse-ear cress): 4CL4, 4-coumarate--CoA ligase 4 (Q9LU36; physiological direction left-to-right; curator inference; PMID:14769935)
- Oryza sativa subsp. japonica (Rice): 4CL5, 4-coumarate--CoA ligase 5 (Q6ZAC1; physiological direction left-to-right; curator inference; PMID:21807887)
